One subsystem of OptFlux repository model iAK692, a genome-scale metabolic model of an organism that the file does not name: 2 reactions and 2 genes.

reaction | equation | compartment | EC | gene rule | PMID
SP0588 | methylglyoxal + NADPH + H+ => acetol + NADP+ | cytosol | - | SPLC1_S102150 or SPLC1_S060790 | -
SP0589 | acetol + H+ + NADH => L-1,2-propanediol + NAD+ | cytosol | - | SPLC1_S102150 or SPLC1_S060790 | -

Genes: SPLC1_S102150, SPLC1_S060790

Subsystem: Methylglyoxal Metabolism